TGM5 (Homo sapiens): relations recorded in HumanCyc
The pairs below are inferred automatically from reactions and complexes. Any citations are for those, not for the pair itself.

TGM5 catalyses a step that follows the step catalysed by ABHD14B [PMID 31478652]; PARK7 [PMID 25416785].
TGM5 catalyses a step that precedes the step catalysed by CPS1 [PMID 6249820, 7248316]; GLUL [PMID 8551033, 9359847]; GMPR; GMPR2; GNPDA1; GNPDA2.
TGM5 controls consumption of L-glutaminyl-peptide.
TGM5 controls production of ammonium.